# stage III sporulation protein AG
KEGG ortholog K06396
Symbol: spoIIIAG

## Genes in model organisms
* Bacillus subtilis subsp. subtilis 168: spoIIIAG
